Activation of Beta-catenin Signaling by TFF1 Loss Promotes Cell Proliferation and Gastric Tumorigenesis
Activation of β-catenin Signaling by TFF1 Loss Promotes Cell Proliferation and Gastric Tumorigenesis. Mohammed Soutto, et al. Gut. ;64(7):1028-1039. PMC4320984, F8

In normal gastric epithelial cells, TFF1 activates PP2A leading to dephosphorylation of AKT, activation of GSK3β, and degradation of the β-catenin protein. With the silencing of the TFF1 gene in gastric cancer, β-catenin becomes active and translocates into the nucleus where it binds to TCF/LEF transcription factors and transactivate β-catenin target genes involved in proliferation and tumorigenesis.

Candidate Homo sapiens genes, from OCR of the figure and alias matching: TFF1, GSK3B, CTNNB1, CCND1
